Possible Homo sapiens genes, matched automatically to the figure's text: TBX5, PITX2, TBX3, SHOX2, HCN4
Possible Mus musculus genes, matched automatically to the figure's text: Tbx5, Pitx2, Tbx3, Shox2, Hcn4

Caption: Tbx18 is specifically expressed in cells of the SAN “head” region and is required for its morphogenesis in part by repressing Cx43, although the downstream effectors of this pathway remain largely uncharacterized. While Tbx5 activates chamber-specific genes in atrial cells along with Nkx2.5, Tbx5 likely acts as a competence factor for the SAN by activating Shox2 expression, which in turn directly represses Nkx2.5 transcription within this cell type. Nkx2.5 is typically expressed in a mutually exclusive manner in surrounding atrial myocytes, where it represses HCN4 and Tbx3 expression and activates transcription of the chamber-specific genes ANF, Cx40, and Cx43. Tbx3 is also specifically expressed in the SAN and works by preventing expression of chamber-specific genes. Left sinus horn (LSH) pacemaker tissue is prevented from forming by Pitx2, which inhibits Shox2 expression.
Paper: Gene Regulatory Networks in Cardiac Conduction System Development. Nikhil V. Munshi. Circ Res. ;110(11):1525-1537. PMC4113246, F3
Pathway figure: Gene Regulatory Networks in Cardiac Conduction System Development
